Selenocysteinyl-tRNA(Sec) biosynthesis in Salmonella paratyphi A (strain AKU_12601)

Class: Aminoacyl-tRNA biosynthesis

Sub-pathway: L-seryl-tRNA(Sec) from L-serine and tRNA(Sec)
Step 1 of 1: Serine--tRNA ligase, gene serS (SSPA1707), UniProt B5BBR2, EC 6.1.1.11
  tRNA(Ser) + L-serine + ATP = L-seryl-tRNA(Ser) + AMP + diphosphate + H(+) [RHEA:12292]
  tRNA(Sec) + L-serine + ATP = L-seryl-tRNA(Sec) + AMP + diphosphate + H(+) [RHEA:42580]
  Location: Cytoplasm
  Function: Catalyzes the attachment of serine to tRNA(Ser). Is also able to aminoacylate tRNA(Sec) with serine, to form the misacylated tRNA L-seryl-tRNA(Sec), which will be further converted into selenocysteinyl-tRNA(Sec).
  Evidence for the pathway: by sequence model

Sub-pathway: selenocysteinyl-tRNA(Sec) from L-seryl-tRNA(Sec) (bacterial route)
Step 1 of 1: L-seryl-tRNA(Sec) selenium transferase, gene selA (SSPA3300), UniProt B5BHW8, EC 2.9.1.1
  L-seryl-tRNA(Sec) + selenophosphate + H(+) = L-selenocysteinyl-tRNA(Sec) + phosphate [RHEA:22728]
  Cofactors: pyridoxal 5'-phosphate
  Location: Cytoplasm
  Evidence for the pathway: by sequence model
